# The Universal Stress Protein-B (UspB) Family (TC 9.B.4)

Transporter Classification Database family. Class 9: Incompletely Characterized Transport Systems; subclass 9.B: Putative transport proteins.

The UspB family consists of a group of closely related proteins from enteric bacteria of about 110-150 aas and with 2 TMSs. They are expressed in stationary phase under sigma factor, σScontrol. UspB of E. coli is required for stationary phase resistance to ethanol and many mutagens (Farewell et al., 1998; Prytz et al., 2003). There seem to be no homologues of UspB outside of the enterics (Diez et al., 2002). Nothing except topology suggests a function in transport. In fact, this protein has been shown to facilitate RuvC resolvase function during DNA repair and is therefore is not likely to be a transporter (Persson et al. 2010).